Interleukin-35 Signalling

Organism: Homo sapiens
Source: Reactome R-HSA-8984722; GO: interleukin-35-mediated signaling pathway (GO:0070757)

Parent pathway: Interleukin-12 family signaling

Interleukin 35 (IL35) is an IL12 family cytokine produced by regulatory but not effector T-cells. It is a dimeric protein composed of IL-12RB2 and IL27RA chains. IL35 suppresses inflammatory responses of immune cells.
References, PMID: 26279360

Steps in order:

1. EBI3:CANX binds IL12A
Interleukin-35 is a heterodimer of Interleukin-27 subunit beta (EBI3) and Interleukin-12 subunit alpha (IL12A or IL12-p35) (Devergne et al. 1997). It is required for maximal T regulatory cell activity (Collison et al. 2007).
Site directed mutagenesis of IL12A identified mutations that disrupt formation of Interleukin 12 and Interleukin 27 heterodimeric complexes but not Interleukin 35. IL12A appears to pair with EBI3 entirely differently from IL27. (Jones et al. 2012). In the absence of IL12A, EBI3 is retained in the endoplasmic reticulum, associated with the chaperone Calnexin (CANX) (Devergne et al. 1997).
This is a Black Box event because we know that EBI3 is retained as a complex with CANX and the co expression of EBI3 and IL12A enables their secretion, but we don't have evidence about the mechanism of dissociation of CANX from EBI3 (Devergne et al. 1997).
Reaction: IL12A + CANX:EBI3 -> CANX:EBI3:IL12A
Compartment: endoplasmic reticulum lumen
Where:
  CANX:EBI3 = complex of CANX, EBI3
  CANX:EBI3:IL12A = complex of IL12A, CANX:EBI3
References, PMID: 9342359, 22487722, 18033300
Follows, from another pathway: CANX binds EBI3 (in Interleukin-27 signaling)
Next: step 2

2. CANX dissociates from IL12A:EBI3
Interleukin-12 subunit alpha (IL12A, IL12p35) binds Interleukin-27 subunit beta (EBI3) forming the Interleukin-35 heterodimeric complex (IL12A:EBI3)(Devergne et al.). When expressed alone, human EBI3 is associated with the endoplasmic reticulum (ER) resident molecular chaperone calnexin (CANX) and is retained in the ER (Devergne et al. 1997). Co-expression of IL27 and EBI3 enables formation of IL27:EBI3, allowing secretion (Pflanz et al. 2002).
This is a Black Box event because there is not reported wich reaction occurs first: the association of IL12A to EBI3:CANX and later the Interleukin-35 heterodimeric protein formation.
Reaction: CANX:EBI3:IL12A -> CANX + IL12A:EBI3
Compartment: endoplasmic reticulum lumen
Where:
  IL12A:EBI3 = complex of IL12A, EBI3
References, PMID: 12121660, 9342359
Next: step 3

3. IL12A:EBI3(IL35) are secreted to the extracellular medium
Interleukin-35 heterodimer is formed by interleukin-12 alpha (IL12A or IL12p35) and Interleukin 27 subunit beta (EBI3).
EBI3 monomer can be found at the endoplasmic reticulum and is not secreted since it remains associated to the protein calnexin (CANX). So is suggested EBI3 needs the association with another subunit to be released to the extracellular region (Devergne et al. 1996).
Interleukin-35 affects and is specifically produced by regulatory T cells and regulatory B cells (Niedbala et al. 2007, Wang et al. 2014, Egwuagu et al. 2015, Fonseca-Camarillo et al. 2015). This interleukin is secreted and inhibits T cell proliferation (Collison et al. 2007).
This reaction is a black box event because we know the Interleukin-35 heterodimeric protein is secreted but there is no reported evidence from which compartment and which mechanism is involved in the traslocation.
Reaction: IL12A:EBI3 [endoplasmic reticulum lumen] -> Interleukin-35 [extracellular region]
Where:
  Interleukin-35 = complex of IL12A, EBI3
References, PMID: 26279360, 24743305, 9342359, 8551575, 18033300, 17874423, 26141420
Next: step 22, step 12, step 4, step 17

4. IL35 binds IL-12RB2:IL6ST receptor
Interleukin-35 (IL35) is a heteromeric complex of Interleukin-12 subunit alpha (IL12A) and Interleukin-27 subunit beta (EBI3, IL27B) ) induces hetero and homodimers of Interleukin 6 receptor beta precursor (IL6ST, gp130) and Interleukin 12 receptor beta 2 (IL12RB2).
These results suggested that Interleukin 35 is bound to these three receptor subunits providing insight into the partial resistance to Interleukin 35 mediated suppression observed after the deletion of a single chain. Moreover there is the possibility of the assembly of higher structures by Interleukin 35, as has been suggested for Interleukin 6 receptor subunit beta precursor.
IL12RB2 and IL6ST represent the most plausible components of Interleukin 35 receptor. However, additional molecules might facilitate cytokine binding or downstream signaling, although this would be unprecedented in the Interleukin 6 receptor and Interleukin 12 receptor families (Collison et al. 2012)
Moreover Interleukin 35 (IL35) uses an unique heterodimer of receptor chains Interleukin 12 receptor subunit beta (IL 12RB2) and Interleukin 6 receptor subunit beta (gp130 or IL6ST) for its signal transduction.
The composition of Interleukin 35 heterodimeric receptor is not totally elucidated, but Interleukin 35–Interleukin 35 receptor interaction and assembly given the `site 1 2 3' follows an architectural paradigm originally established for Interleukin 6 (IL 6) (Boulanger et al. 2003).
Computational analysis suggests 3 potential conformations of Interleukin 35/Interleukin 35 Receptor complex:
First, IL6ST binds to site 2 in the Interleukin 6(IL 6), Ciliary neurotrophic factor (CNTF) and LIF (Leukemia inhibitory factor) complexes and thus could do so in the IL 35 IL35R complex, leaving IL12RB2 to bind site 3.
Second, the Interleukin 35–Interleukin 35 receptor complex could form symmetric homohexameric assemblies (2:2:2) analogous to the Interleukin 6 receptor complex, thus allowing IL 12RB2 and IL6ST to each bind to site 3 on IL12A.
Third, IL6ST and IL12RB2 could both be capable of binding to site 2 and site 3 and therefore exist in an interchanging equilibrium of heterotetrameric complexes (at a ratio of 1:1:1:1, IL6ST to IL12RB2 to Interleukin 27 beta subunit (EBI3). Indeed, studies of the Interleukin 6 ligand receptor complex suggest that it may be able to signal as tetrameric or hexameric assembly.
Finally, a previously unknown mode of binding may exist that uses the site 1 2 3 model in a manner not predicted on the basis of the existing structural information for IL 6, LIF and CNTF (Collison et al. 2012).
As it is not clear whether the dimeric receptor can form in the absence of ligand, formation of the receptor dimer is represented here as a black box event.
Reaction: Interleukin-35 [extracellular region] + IL6ST:JAK1, JAK2, (TYK2) [plasma membrane] + IL12RB2:JAK2 [plasma membrane] -> IL35:IL6ST:JAK1:IL12RB2:JAK2 [plasma membrane]
Where:
  IL6ST:JAK1, JAK2, (TYK2) = complex of IL6ST, JAK1, JAK2, (TYK2)
  JAK1, JAK2, (TYK2) = any of JAK1, JAK2, TYK2
  IL12RB2:JAK2 = complex of JAK2, IL12RB2
  IL35:IL6ST:JAK1:IL12RB2:JAK2 = complex of Interleukin-35, IL6ST:JAK1, JAK2, (TYK2), IL12RB2:JAK2
References, PMID: 22306691, 12829785
Follows, from another pathway: JAK1,JAK2,(TYK2) bind IL6ST (in Activation of STAT3 by cadherin engagement); IL12RB2 binds JAK2 (in Interleukin-12 signaling)
Next: step 5

5. JAK2 and JAK1 activation after IL-35:IL35R interaction
Interleukin 35 (IL35) may presumably signal via a complex that includes Tyrosine protein kinase JAK1 (JAK1) and JAK2 associated with Interleukin 6 receptor beta subunit (IL6ST) and Interleukin 12 receptor beta 2 subunit (IL12RB2) (Collison et al. 2012). These JAKs are believed to phosphorylate Signal transducer and activator of transcription 1 (STAT) (Stark GR and Darnell JE, 2012). As the series of events that induces JAK/STAT phosphorylation events in response to IL35 are not clear, this event is represented as a black box.
Reaction: IL35:IL6ST:JAK1:IL12RB2:JAK2 [plasma membrane] + 2 ATP [cytosol] -> IL35:IL6ST:p-JAK1:IL12RB2:p-JAK2 [plasma membrane] + 2 ADP [cytosol]
Catalysed by: IL35:IL6ST:JAK1:IL12RB2:JAK2 [plasma membrane], transmembrane receptor protein tyrosine kinase activity (EC 2.7.10.1)
Where:
  IL35:IL6ST:p-JAK1:IL12RB2:p-JAK2 = complex of Interleukin-35, IL6ST:p-JAK1, IL12RB2:p-JAK2
  IL6ST:p-JAK1 = complex of p-JAK1 {phosphorylated residue}, IL6ST
  IL12RB2:p-JAK2 = complex of p-JAK2, IL12RB2
  p-JAK2: with phosphorylated residue
References, PMID: 22306691, 22814351
Next: step 6

6. STAT1 and STAT4 associate with IL12RB2:IL6ST receptor
Interleukin-35 (IL35) binding activates the IL35 receptor complex and facilitates JAKs phosphorylation. Subsequently, Signal transducer and activator of transcription 1-alpha/beta (STAT1) and STAT4 bind to the receptor complex and are activated by tyrosine phosphorylation (Collison et al. 2012). This is a black box event because the receptor subunit responsible for STAT4 binding to the receptor is unclear. However, it is reported that simultaneous activation of IL12RB2 or IL6ST homodimer receptors do not promote the formation of pSTAT1:pSTAT4 and only the activation of the IL12RB2:IL6ST heteromeric receptor favours pSTAT1:pSTAT4 formation. For this reason, STAT1 and STAT4 are simultaneously considered in the binding, activation and release events.
Reaction: IL35:IL6ST:p-JAK1:IL12RB2:p-JAK2 [plasma membrane] + STAT1 [cytosol] + STAT4 [cytosol] -> IL35:IL6ST:p-JAK1:IL12RB2:p-JAK2:STAT1:STAT4 [plasma membrane]
Where:
  IL35:IL6ST:p-JAK1:IL12RB2:p-JAK2:STAT1:STAT4 = complex of STAT1:IL12A:EBI3:IL6ST:p-JAK1:IL12RB2:p-JAK2, STAT4
  STAT1:IL12A:EBI3:IL6ST:p-JAK1:IL12RB2:p-JAK2 = complex of IL35:IL6ST:p-JAK1:IL12RB2:p-JAK2, STAT1
References, PMID: 22306691
Next: step 7

7. JAK1/JAK2 bound to IL12RB2:IL6ST receptor phosphorylates STAT1 and STAT4
Interleukin-35 (IL35) binding activates the IL35 receptor complex and facilitates Tyrosine-protein kinase JAK (JAK) phosphorylation. Subsequently, Signal transducer and activator of transcription 1-alpha/beta (STAT1) and STAT4 bind to the receptor complex and are activated by tyrosine phosphorylation (Collison et al. 2012). Although it is known that JAKs are involved in STATs phosphorylation (Stark GR and Darnell JE, 2012), it is not clear how other components of the IL35 receptor complex contribute to STAT1/STAT4 phosphorylation. For this reason, this event is assigned a black box status.
Reaction: 2 ATP [cytosol] + IL35:IL6ST:p-JAK1:IL12RB2:p-JAK2:STAT1:STAT4 [plasma membrane] -> IL35:IL6ST:p-JAK1:IL12RB2:p-JAK2:p-STAT1:p-STAT4 [plasma membrane] + 2 ADP [cytosol]
Catalysed by: IL35:IL6ST:p-JAK1:IL12RB2:p-JAK2:STAT1:STAT4 [plasma membrane], transmembrane receptor protein tyrosine kinase activity (EC 2.7.10.1)
Where:
  IL35:IL6ST:p-JAK1:IL12RB2:p-JAK2:p-STAT1:p-STAT4 = complex of IL35:IL6ST:p-JAK1:IL12RB2:p-JAK2, p-STAT1, p-STAT4 {phosphorylated residue}
  p-STAT1: with phosphorylated residue
References, PMID: 24058793
Next: step 8

8. p-STAT1 and p-STAT4 dissociate from IL12RB2:IL6ST receptor
Signal transducer and activator of transcription 1-alpha/beta(STAT1) and Signal transducer and activator of transcription 4 (STAT4) after phosphorylation dissociates from the complex of ligand receptor and will dimerize (Delgoffe & Vignali 2013). This is a Black Box event because the mechanism of the release of STAT1 and STAT4 from the receptor complex is unclear. However, it is reported that simultaneous activation of IL12RB2 or IL6ST homodimer receptors do not promote the formation of pSTAT1:pSTAT4 and only the activation of the IL12RB2:IL6ST heteromeric receptor favours pSTAT1:pSTAT4 formation. For this reason, STAT1 and STAT4 are simultaneously considered in the binding, activation and release events.
Reaction: IL35:IL6ST:p-JAK1:IL12RB2:p-JAK2:p-STAT1:p-STAT4 [plasma membrane] -> IL35:IL6ST:p-JAK1:IL12RB2:p-JAK2 [plasma membrane] + p-STAT1:p-STAT4 [cytosol]
Where:
  p-STAT1:p-STAT4 = complex of p-STAT1, p-STAT4 {phosphorylated residue}
References, PMID: 22306691
Next: step 9

9. p-STAT1:p-STAT4 translocates to the nucleus
Interleukin-35 (IL-35) uses a unique Signal transducer and activator of transcription 1-alpha/beta - Signal transducer and activator of transcription 4 (STAT1:STAT4) heterodimer (Collinson et al. 2012) for signaling. Several cytokine receptors activate STAT1 and STAT4 to drive proinflammatory T helper 1 type responses, so it is unclear how their activation via the interleukin-35 receptor gives rise to a unique STAT dimer.
T cells stimulated with Interleukin-12 plus IFN-gamma (IFNG) induce minimal interaction of a STAT1:STAT4 with consensus STAT-binding sites in the IL12A and EBI3 promoters. However, T cells stimulated with Interleukin-35 showed considerable enrichment for the binding of STAT1 and STAT4 to IL12A position 250 and EBI3 position 500, as well as other sites in their promoters.
This reaction is presented as a black box because the exact mechanism of traslocation to the nucleus is unclear.
Reaction: p-STAT1:p-STAT4 [cytosol] -> p-Y693-STAT4:p-Y701-STAT1 [nucleoplasm]
Where:
  p-Y693-STAT4:p-Y701-STAT1 = complex of p-Y693-STAT4, p-Y701-STAT1(1-750)
  p-Y693-STAT4: with O4'-phospho-L-tyrosine at 693
  p-Y701-STAT1(1-750): with O4'-phospho-L-tyrosine at 701
References, PMID: 22306691, 22814351
Next: step 11, step 10

10. IL12A gene transcription and translation
Interleukin-35 (IL35) is a complex conformed by Interleukin-12 subunit alpha (IL12A) and Interleukin-27 subunit alpha (IL27). IL35 can induce heterodimers of Interleukin-6 receptor beta precursor (IL6ST) and Interleukin-12 receptor beta 2 (IL12RB2). Consequently, heteromeric Signal transducer and activator of transcription 1-alpha/beta (STAT1) and Signal transducer and activator of transcription 4 (STAT4) are phosphorylated. Subsequently, this STAT1:STAT4 complex can translocate into the nucleus and bind to promoter regions of IL12A thereby facilitating the protein expression. Thus, by inducing the expression of itself, a positive feedback regulation is achieved in the IL35 signalling pathway. This is a black box event because the intermediate steps of IL12A transcription/translation are omitted.
Reaction: IL12A gene [nucleoplasm] -> IL12A [endoplasmic reticulum lumen]
Activators (+): p-Y693-STAT4:p-Y701-STAT1:IL12A gene [nucleoplasm]
Where:
  p-Y693-STAT4:p-Y701-STAT1:IL12A gene = complex of IL12A gene, p-Y693-STAT4:p-Y701-STAT1
References, PMID: 22306691

11. EBI3 gene transcription and translation
Interleukin-35 (IL35) is a complex conformed by Interleukin-12 subunit alpha (IL12A) and Interleukin-27 subunit alpha (IL27). IL35 can induce heterodimers of Interleukin-6 receptor beta precursor (IL6ST) and Interleukin-12 receptor beta 2 (IL12RB2). Consequently, heteromeric Signal transducer and activator of transcription 1-alpha/beta (STAT1) and Signal transducer and activator of transcription 4 (STAT4) are phosphorylated. Subsequently, this STAT1:STAT4 complex can translocate into the nucleus and bind to promoter regions of IL27 thereby facilitating the protein expression. Thus, by inducing the expression of itself, a positive feedback regulation is achieved in the IL35 signalling pathway. This is a black box event because the intermediate steps of IL27 transcription/translation are omitted.
Reaction: EBI3 gene [nucleoplasm] -> EBI3 [endoplasmic reticulum lumen]
Activators (+): p-Y693-STAT4:p-Y701-STAT1:EBI3 gene [nucleoplasm]
Where:
  p-Y693-STAT4:p-Y701-STAT1:EBI3 gene = complex of p-Y693-STAT4:p-Y701-STAT1, EBI3 gene
References, PMID: 22306691

12. IL35 binds IL27RA:IL12RB2 receptor
Interleukin 35 (IL35) is a heteromeric complex of Interleukin 12 subunit alpha (IL12A) and Interleukin 27 subunit alpha (IL27). IL35 can trigger the activation of the Janus Kinase (JAK) bound heterodimeric receptor composed of Interleukin 27 receptor subunit alpha (Il27RA) and Interleukin 12 recetor subunit beta 2 (IL12RB2). JAKs are believed to be associated with the receptor before receptor activation (Behrmann et al., 2004). Consequently, IL12RB2:IL27RA facilitates the phosphorylation of STAT1:STAT3 heteromer downstream. Physiologically, this may result in the expansion of regulatory B cells and suppression of T and B cell proliferation. As it is not clear whether the dimeric receptor can form in the absence of ligand, formation of the receptor dimer is represented here as a black box event.
Reaction: Interleukin-35 [extracellular region] + IL12RB2:JAK2 [plasma membrane] + IL27RA:JAK1 [plasma membrane] -> IL35:IL27RA:JAK1:IL12RB2:JAK2 [plasma membrane]
Where:
  IL27RA:JAK1 = complex of IL27RA, JAK1
  IL35:IL27RA:JAK1:IL12RB2:JAK2 = complex of Interleukin-35, IL12RB2:JAK2, IL27RA:JAK1
References, PMID: 24743305, 24572363, 15123646
Follows, from another pathway: IL12RB2 binds JAK2 (in Interleukin-12 signaling); IL27RA binds JAK1 (in Interleukin-27 signaling)
Next: step 13

13. JAK1,JAK2 bound to IL27RA:IL12RB2 receptor are phosphorylated
Interleukin 35 (IL35) presumably signal via a complex that includes Interleukin 27 receptor subunit alpha (Il27RA), Interleukin 12 receptor subunit beta 2 (IL12RB2) and the associated Tyrosine protein kinase JAK1 (JAK1) and JAK2 (Wang et al. 2014). Downstream, these JAKs are believed to phosphorylate Signal transducer and activator of transcription 1 (STAT1) and STAT3 (Stark GR and Darnell JE, 2012). As the series of events that induces JAK/STAT phosphorylation events in response to IL35 are not clear, this event is represented as a black box.
Reaction: IL35:IL27RA:JAK1:IL12RB2:JAK2 [plasma membrane] + 2 ATP [cytosol] -> IL35:IL27RA:p-JAK1:IL12RB2:p-JAK2 [plasma membrane] + 2 ADP [cytosol]
Where:
  IL35:IL27RA:p-JAK1:IL12RB2:p-JAK2 = complex of IL27RA:p-JAK1, Interleukin-35, IL12RB2:p-JAK2
  IL27RA:p-JAK1 = complex of p-JAK1 {phosphorylated residue}, IL27RA
References, PMID: 22520844, 24743305, 24572363
Next: step 14

14. STAT1,STAT3 associate with IL27RA:IL12RB2 receptor
Interleukin 35 (IL35) binding activates the IL35 receptor complex and facilitates JAKs phosphorylation. Subsequently, Signal transducer and activator of transcription 1 alpha/beta (STAT1) and Signal transducer and activator of transcription 3 alpha/beta (STAT3) bind to the receptor complex and are activated by tyrosine phosphorylation (Wang et al. 2014). This is a black box event because the receptor subunit responsible for STAT1 and STAT3 binding to the receptor is unclear.
Reaction: IL35:IL27RA:p-JAK1:IL12RB2:p-JAK2 [plasma membrane] + STAT3 [cytosol] + STAT1 [cytosol] -> IL35:IL27RA:p-JAK1:IL12RB2:p-JAK2:STAT1:STAT3 [plasma membrane]
Where:
  IL35:IL27RA:p-JAK1:IL12RB2:p-JAK2:STAT1:STAT3 = complex of STAT3, STAT1, IL12A:EBI3:IL12RB2:p-JAK1:IL27RA:p-JAK2
  IL12A:EBI3:IL12RB2:p-JAK1:IL27RA:p-JAK2 = complex of Interleukin-35, p-JAK1 {phosphorylated residue}, p-JAK2, IL12RB2, IL27RA
References, PMID: 24743305, 24572363
Next: step 15

15. JAK1,JAK2 bound to IL27RA:IL12RB2 receptor phosphorylate STAT1,STAT3
Interleukin 35 (IL35) binding activates the IL35 receptor complex and may presumably facilitate Tyrosine protein kinase JAK (JAK) phosphorylation. Subsequently, Signal transducer and activator of transcription 1 alpha/beta (STAT1) and Signal transducer and activator of transcription 3 alpha/beta (STAT3) may bind to the receptor complex and are activated by tyrosine phosphorylation. Although it is known that JAKs are involved in STATs phosphorylation (Stark GR and Darnell JE, 2012), it is not clear how other components of the IL35 receptor complex contribute to STAT1/STAT3 phosphorylation. For this reason, this event is assigned a black box status.
Reaction: IL35:IL27RA:p-JAK1:IL12RB2:p-JAK2:STAT1:STAT3 [plasma membrane] + 2 ATP [cytosol] -> IL-35:IL27RA:p-JAK1:IL12RB2:p-JAK2:p-STAT1:p-STAT3 [plasma membrane] + 2 ADP [cytosol]
Where:
  IL-35:IL27RA:p-JAK1:IL12RB2:p-JAK2:p-STAT1:p-STAT3 = complex of p-STAT3, p-STAT1, IL12A:EBI3:IL12RB2:p-JAK1:IL27RA:p-JAK2
  p-STAT3: with phosphorylated residue
References, PMID: 22520844, 24743305, 24572363
Next: step 16

16. p-STAT1, p-STAT3 dissociate from IL27RA:IL12RB2 receptor
Interleukin 35 (IL35) can signal via IL35 receptors triggering the JAK/STAT pathway downstream. Signal transducer and activator of transcription 1 alpha/beta (STAT1) and Signal transducer and activator of transcription 3 alpha/beta (STAT3) bind to the JAK associated IL35 receptor complex and are activated via phosphorylations. Subsequently, phosphorylated p STAT1:p STAT3 dissociates from the receptor complex (Wang et al. 2014). This is a black box event because there is no literature evidence about the exact mechanism of the release of STAT1 and STAT3 from the receptor complex.
Reaction: IL-35:IL27RA:p-JAK1:IL12RB2:p-JAK2:p-STAT1:p-STAT3 [plasma membrane] -> p-STAT3 [cytosol] + IL35:IL27RA:p-JAK1:IL12RB2:p-JAK2 [plasma membrane] + p-STAT1 [cytosol]
References, PMID: 24743305, 24572363

17. IL35 binds IL6ST:IL6ST receptor
Interleukin-35 (IL35) is a heteromeric complex conformed by Interleukin-12 subunit alpha (IL12A) and Interleukin-27 subunit alpha (IL27). IL35 can stimulate Janus Kinase (JAK)-bound homodimers of Interleukin-6 receptor beta precursor (IL6ST or gp130). JAKs are believed to be associated with the receptor before receptor activation (Behrmann et al., 2004). Subsequently, this triggers the phosphorylation of STAT1 downstream. The physiological consequence of this signalling is the suppression of T-cell response. The event is represented as a black box due to the incomplete knowledge about the ligand binding to monomers followed by dimerization or binding directly to the dimers.
Reaction: Interleukin-35 [extracellular region] + 2 IL6ST:JAK1, JAK2, (TYK2) [plasma membrane] -> IL-35:(IL6ST:JAK1:JAK2) dimer [plasma membrane]
Where:
  IL-35:(IL6ST:JAK1:JAK2) dimer = complex of Interleukin-35, 2 IL6ST:JAK1, JAK2, (TYK2)
References, PMID: 22306691, 12829785, 15123646
Follows, from another pathway: JAK1,JAK2,(TYK2) bind IL6ST (in Activation of STAT3 by cadherin engagement)
Next: step 18

18. JAK1/JAK2/TYK2 bound to IL6ST:IL6ST are phosphorylated
Interleukin 35 (IL35) may presumably signal via a complex that includes Tyrosine protein kinase JAK1 (JAK1) and JAK2 associated with Interleukin 6 receptor beta subunit (IL6ST) dimers (Collison et al. 2012). These JAKs are believed to phosphorylate Signal transducer and activator of transcription 1 (STAT) (Stark GR and Darnell JE, 2012). As the series of events that induces JAK/STAT phosphorylation events in response to IL35 are not clear, this event is represented as a black box.
Reaction: IL-35:(IL6ST:JAK1:JAK2) dimer [plasma membrane] + 2 ATP [cytosol] -> IL35:(IL6ST:p-JAK1:p-JAK2:p-TYK2) dimer [plasma membrane] + 2 ADP [cytosol]
Where:
  IL35:(IL6ST:p-JAK1:p-JAK2:p-TYK2) dimer = complex of Interleukin-35, 2 IL6ST:p-JAK1:p-JAK2:p-TYK2
  IL6ST:p-JAK1:p-JAK2:p-TYK2 = complex of p-JAK1,p-JAK2,p-TYK2, IL6ST
  p-JAK1,p-JAK2,p-TYK2 = any of p-JAK1 {phosphorylated residue}, p-JAK2, p-TYK2 {phosphorylated residue}
References, PMID: 22306691
Next: step 19

19. STAT1 associates with IL6ST:IL6ST
Interleukin-35 (IL35) binding activates the IL35 receptor complex and facilitates JAKs phosphorylation. Subsequently, Signal transducer and activator of transcription 1-alpha/beta (STAT1) binds to the receptor complex and is activated by tyrosine phosphorylation (Collison et al. 2012). This is a black box event because the receptor subunit responsible for STAT1 binding to the receptor is unclear.
Reaction: STAT1 [cytosol] + IL-35:(IL6ST:p-JAK1:p-JAK2) dimer [plasma membrane] -> IL-35:(IL6ST:p-JAK1:p-JAK2) dimer: STAT1 [plasma membrane]
Where:
  IL-35:(IL6ST:p-JAK1:p-JAK2) dimer = complex of Interleukin-35, 2 p-JAK1 {phosphorylated residue}, 2 p-JAK2, 2 IL6ST
  IL-35:(IL6ST:p-JAK1:p-JAK2) dimer: STAT1 = complex of STAT1, IL-35:(IL6ST:p-JAK1:p-JAK2) dimer
References, PMID: 22306691
Next: step 20

20. JAK1/JAK2/TYK2 bound to IL6ST:IL6ST phosphorylate STAT1
Interleukin-35 (IL35) binding activates the IL35 receptor complex and facilitates Tyrosine-protein kinase JAK (JAK) phosphorylation. Subsequently, Signal transducer and activator of transcription 1-alpha/beta (STAT1) binds to the receptor complex and is activated by tyrosine phosphorylation (Collison et al. 2012). Although it is known that JAKs are involved in STATs phosphorylation (Stark GR and Darnell JE, 2012), it is not clear how other components of the IL35 receptor complex contribute to STAT1 phosphorylation. For this reason, this event is assigned a black box status.
Reaction: IL-35:(IL6ST:p-JAK1:p-JAK2) dimer: STAT1 [plasma membrane] + ATP [cytosol] -> ADP [cytosol] + IL-35:(IL6ST:p-JAK1:p-JAK2) dimer:p-STAT1 [plasma membrane]
Where:
  IL-35:(IL6ST:p-JAK1:p-JAK2) dimer:p-STAT1 = complex of p-STAT1, IL-35:(IL6ST:p-JAK1:p-JAK2) dimer
References, PMID: 22306691, 22520844
Next: step 21

21. p-STAT1 dissociates from IL6ST:IL6ST
Interleukin-35 (IL35) can signal via IL35 receptors triggering the JAK/STAT pathway downstream. Signal transducer and activator of transcription 1-alpha/beta (STAT1) binds to the JAK associated-IL35 receptor complex and is activated via phosphorylations. Subsequently, phosphorylated p-STAT1 dissociates from the receptor complex (Collison et al. 2012). This is a black box event because there is no literature evidence about the exact mechanism of the release of STAT1 from the receptor complex.
Reaction: IL-35:(IL6ST:p-JAK1:p-JAK2) dimer:p-STAT1 [plasma membrane] -> p-STAT1 [cytosol] + IL-35:(IL6ST:p-JAK1:p-JAK2) dimer [plasma membrane]
References, PMID: 22306691

22. IL35 binds IL12RB2:IL12RB2 receptor
Interleukin 35 (IL35) is a heteromeric complex conformed by Interleukin 12 subunit alpha (IL12A) and Interleukin 27 subunit alpha (IL27). IL35 may presumably stimulate Janus Kinase (JAK) bound homodimers of Interleukin 12 receptor beta 2 (IL12RB2). JAKs are believed to be associated with the receptor before receptor activation (Behrmann et al., 2004). Subsequently, this triggers the phosphorylation of STAT4 downstream. The physiological consequence of this signalling is the suppression of T cell response. The event is represented as a black box due to the incomplete knowledge about the ligand binding to monomers followed by dimerization or binding directly to the dimers.
Reaction: Interleukin-35 [extracellular region] + 2 IL12RB2:JAK2 [plasma membrane] -> IL35:(IL12RB2:JAK2 dimer) [plasma membrane]
Where:
  IL35:(IL12RB2:JAK2 dimer) = complex of Interleukin-35, 2 IL12RB2:JAK2
References, PMID: 22306691, 12829785, 15123646
Follows, from another pathway: IL12RB2 binds JAK2 (in Interleukin-12 signaling)
Next: step 23

23. JAK2 in IL12RB2:IL12RB2 receptor is phosphorylated
Interleukin 35 (IL35) may presumably signal via a complex that includes Tyrosine protein kinase JAK2 (JAK2) associated with Interleukin 12 receptor beta 2 (IL12RB2) dimers (Collison et al. 2012). JAKs are believed to phosphorylate Signal transducers and activator of transcription (STATs) (Stark GR and Darnell JE, 2012). As the series of events that induce JAK/STAT phosphorylation events in response to IL35 are not clear, this event is represented as a black box.
Reaction: IL35:(IL12RB2:JAK2 dimer) [plasma membrane] + 2 ATP [cytosol] -> 2 ADP [cytosol] + IL35:(IL12RB2:p-JAK2) dimer [plasma membrane]
Where:
  IL35:(IL12RB2:p-JAK2) dimer = complex of 2 Interleukin-35, 2 p-JAK2, IL12RB2
References, PMID: 22306691, 22520844
Next: step 24

24. STAT4 binds IL12RB2:IL12RB2
Interleukin-35 (IL35) binding activates the IL35 receptor complex and facilitates JAKs phosphorylation. Subsequently, Signal transducer and activator of transcription 4-alpha/beta (STAT4) binds to the receptor complex and is activated by tyrosine phosphorylation (Collison et al. 2012). This is a black box event because the receptor subunit responsible for STAT4 binding to the receptor is unclear.
Reaction: IL35:(IL12RB2:p-JAK2) dimer [plasma membrane] + STAT4 [cytosol] -> IL35:(IL12RB2:p-JAK2) dimer:STAT4 [plasma membrane]
Where:
  IL35:(IL12RB2:p-JAK2) dimer:STAT4 = complex of IL35:(IL12RB2:p-JAK2) dimer, STAT4
References, PMID: 22306691
Next: step 25

25. JAK2 bound to IL12RB2:IL12RB2 phosphorylate STAT4
Interleukin 35 (IL35) binding activates the IL35 receptor complex and may facilitate Tyrosine protein kinase JAK (JAK) phosphorylation. Subsequently, Signal transducer and activator of transcription 4 alpha/beta (STAT4) may bind to the receptor complex and is activated by tyrosine phosphorylation (Collison et al. 2012). JAK2 is known to be involved in the phosphorylation of STAT1 (Higashi T et al., 2005).
Reaction: IL35:(IL12RB2:p-JAK2) dimer:STAT4 [plasma membrane] + ATP [cytosol] -> ADP [cytosol] + IL35:(IL12RB2:p-JAK2) dimer:p-STAT4 [plasma membrane]
Catalysed by: IL35:(IL12RB2:p-JAK2) dimer:STAT4 [plasma membrane], protein tyrosine kinase activity (active unit: p-JAK2) (EC 2.7.10.2)
Where:
  IL35:(IL12RB2:p-JAK2) dimer:p-STAT4 = complex of p-STAT4 {phosphorylated residue}, IL35:(IL12RB2:p-JAK2) dimer
References, PMID: 22306691, 22520844, 16324152
Next: step 26

26. p-STAT4 dissociates from IL12RB2:IL12RB2 receptor
Interleukin-35 (IL35) can signal via IL35 receptors triggering the JAK/STAT pathway downstream. Signal transducer and activator of transcription 4-alpha/beta (STAT4) binds to the JAK associated-IL35 receptor complex and are activated via phosphorylations. Subsequently, phosphorylated p-STAT4 dissociates from the receptor complex (Collison et al. 2012). This is a black box event because there is no literature evidence about the exact mechanism of the release of STAT4 from the receptor complex.
Reaction: IL35:(IL12RB2:p-JAK2) dimer:p-STAT4 [plasma membrane] -> p-STAT4 {phosphorylated residue} [cytosol] + IL35:(IL12RB2:p-JAK2) dimer [plasma membrane]
References, PMID: 22306691

Members (12): CANX, EBI3, IL12A, IL12RB2, IL27RA, IL6ST, JAK1, JAK2, STAT1, STAT3, STAT4, TYK2